Type: protein
Organism: Homo sapiens

Targets:
1. [this protein] up-regulates HRAS by binding. PMID 19201597
2. [this protein] up-regulates KRAS by binding. PMID 19201597
3. [this protein] up-regulates NRAS by binding. PMID 19201597

Regulator: RASGEF1B
Identifier: Q0VAM2
Protein name: Ras-GEF domain-containing family member 1B